perchlorate reduction (MetaCyc pathway; reactions matched in BKMS-react)

- chlorite O2-lyase (EC 1.13.11.49): chloride + O2 = chlorite
   note: natural substrates
   ids: KEGG R05721; MetaCyc 1.13.11.49-RXN; SABIO-RK 5315; BRENDA BR29131
-  (EC 1.97.1): perchlorate + reduced two electron carrier = chlorite + H2O + oxidized electron carrier
   note: natural substrates, generic
   ids: MetaCyc RXN-11498
Gene names in square brackets are Swiss-Prot proteins with that EC number.